(5-L-glutamyl)-L-amino-acid gamma-glutamyl cyclotransferase (5-oxoproline-forming)
KEGG reaction R03749

[Equation]
(5-L-Glutamyl)-L-amino acid <=> 5-Oxoproline + L-Amino acid

[Compounds]
L-Amino acid (C00151, C2H4NO2R)
5-Oxoproline (C01879, C5H7NO3)
(5-L-Glutamyl)-L-amino acid (C03740, C7H11N2O5R)

[Substrate-product pairs]
L-Amino acid / (5-L-Glutamyl)-L-amino acid (RC00064)
5-Oxoproline / (5-L-Glutamyl)-L-amino acid (RC00777)

[Pathways]
Glutathione metabolism (map00480)
Metabolic pathways (map01100)

[Enzymes]
gamma-glutamylcyclotransferase (EC 4.3.2.9)

[Orthologs]
gamma-glutamylcyclotransferase (GGCT, K00682): human GGCT
gamma-glutamylcyclotransferase, plant (GGCT, K22596): Arabidopsis AT1G44790, AT4G31290, AT5G26220

[Comment]
general reaction (see R02743)

[Cross-references]
RHEA: 20508
